Pathway: lipoteichoic acid biosynthesis
Organism: Streptococcus pyogenes serotype M3 (strain SSI-1)

Class: Cell wall biogenesis

Member: D-alanine--D-alanyl carrier protein ligase, gene dltA (SPs0864), UniProt P0DA65, EC 6.2.1.54
  holo-[D-alanyl-carrier protein] + D-alanine + ATP = D-alanyl-[D-alanyl-carrier protein] + AMP + diphosphate [RHEA:55132]
  Location: Cytoplasm
  Function: Catalyzes the first step in the D-alanylation of lipoteichoic acid (LTA), the activation of D-alanine and its transfer onto the D-alanyl carrier protein (Dcp) DltC. In an ATP-dependent two-step reaction, forms a high energy D-alanyl-AMP intermediate, followed by transfer of the D-alanyl residue as a thiol ester to the phosphopantheinyl prosthetic group of the Dcp. D-alanylation of LTA plays an important role in modulating the properties of the cell wall in Gram-positive bacteria, influencing the net charge of the cell wall.
  Evidence for the pathway: by sequence model
Member: D-alanyl carrier protein, gene dltC (SPs0866), UniProt P0DA67
  Location: Cytoplasm
  Function: Carrier protein involved in the D-alanylation of lipoteichoic acid (LTA). The loading of thioester-linked D-alanine onto DltC is catalyzed by D-alanine--D-alanyl carrier protein ligase DltA. The DltC-carried D-alanyl group is further transferred to cell membrane phosphatidylglycerol (PG) by forming an ester bond, probably catalyzed by DltD. D-alanylation of LTA plays an important role in modulating the properties of the cell wall in Gram-positive bacteria, influencing the net charge of the cell wall.
  Evidence for the pathway: by sequence model
